# CRY1-Core clock complex

Organism: Homo sapiens
Source: CORUM
Cell line: fibroblasts
Purification: coimmunoprecipitation
Reference: PMID 28388406

Subunits (3):
- BMAL1 (basic helix-loop-helix ARNT like 1): Basic helix-loop-helix ARNT-like protein 1
- CLOCK (clock circadian regulator): Circadian locomoter output cycles protein kaput
- CRY1 (cryptochrome circadian regulator 1): Cryptochrome-1

Synonyms: ARNTL-CLOCK-CRY1 complex; BMAL1-CLOCK-CRY1 complex
Functions: circadian rhythm
